Organism: Geobacillus sp. (strain WCH70)

Sub-pathway: isopentenyl diphosphate from 1-deoxy-D-xylulose 5-phosphate
Step 1 of 6: 1-deoxy-D-xylulose 5-phosphate reductoisomerase, gene dxr (GWCH70_1147), UniProt C5D9C1, EC 1.1.1.267
  1-deoxy-D-xylulose 5-phosphate + NADPH + H(+) => 2-C-methyl-D-erythritol 4-phosphate + NADP(+) [RHEA:13717]
  Cofactors: Mg(2+), Mn(2+)
  Function: Catalyzes the NADPH-dependent rearrangement and reduction of 1-deoxy-D-xylulose-5-phosphate (DXP) to 2-C-methyl-D-erythritol 4-phosphate (MEP).
  Evidence for the pathway: by sequence model
Step 3 of 6: 4-diphosphocytidyl-2-C-methyl-D-erythritol kinase, gene ispE (GWCH70_0041), UniProt C5D367, EC 2.7.1.148
  4-CDP-2-C-methyl-D-erythritol + ATP = 4-CDP-2-C-methyl-D-erythritol 2-phosphate + ADP + H(+) [RHEA:18437]
  Function: Catalyzes the phosphorylation of the position 2 hydroxy group of 4-diphosphocytidyl-2C-methyl-D-erythritol.
  Evidence for the pathway: by sequence model
Step 4 of 6: 2-C-methyl-D-erythritol 2,4-cyclodiphosphate synthase, gene ispF (GWCH70_0087), UniProt C5D3P3, EC 4.6.1.12
  4-CDP-2-C-methyl-D-erythritol 2-phosphate = 2-C-methyl-D-erythritol 2,4-cyclic diphosphate + CMP [RHEA:23864]
  Cofactors: a divalent metal cation
  Evidence for the pathway: by sequence model
Step 5 of 6: 4-hydroxy-3-methylbut-2-en-1-yl diphosphate synthase (flavodoxin), gene ispG (GWCH70_2398), UniProt C5D4Q3, EC 1.17.7.3
  (2E)-4-hydroxy-3-methylbut-2-enyl diphosphate + oxidized [flavodoxin] + H2O + 2 H(+) = 2-C-methyl-D-erythritol 2,4-cyclic diphosphate + reduced [flavodoxin] [RHEA:43604]
  Cofactors: [4Fe-4S] cluster
  Evidence for the pathway: by sequence model
Step 6 of 6: 4-hydroxy-3-methylbut-2-enyl diphosphate reductase, gene ispH (GWCH70_2409), UniProt C5D4R3, EC 1.17.7.4
  isopentenyl diphosphate + 2 oxidized [2Fe-2S]-[ferredoxin] + H2O = (2E)-4-hydroxy-3-methylbut-2-enyl diphosphate + 2 reduced [2Fe-2S]-[ferredoxin] + 2 H(+) [RHEA:24488]
  dimethylallyl diphosphate + 2 oxidized [2Fe-2S]-[ferredoxin] + H2O = (2E)-4-hydroxy-3-methylbut-2-enyl diphosphate + 2 reduced [2Fe-2S]-[ferredoxin] + 2 H(+) [RHEA:24825]
  Cofactors: [4Fe-4S] cluster
  Function: Catalyzes the conversion of 1-hydroxy-2-methyl-2-(E)-butenyl 4-diphosphate (HMBPP) into a mixture of isopentenyl diphosphate (IPP) and dimethylallyl diphosphate (DMAPP). Acts in the terminal step of the DOXP/MEP pathway for isoprenoid precursor biosynthesis.
  Evidence for the pathway: by sequence model

Pathway: isopentenyl diphosphate biosynthesis via DXP pathway (isoprenoid biosynthesis) in Geobacillus sp. (strain WCH70).
